Formylmethanofuran (cpd00735) in ModelSEED biochemistry

formula C35H39N4O16, charge -5, mass 771.0; SMILES O=CNCc1cc(COc2ccc(CCNC(=O)CC[C@H](NC(=O)CC[C@H](NC(=O)CCC(C(=O)[O-])C(CCC(=O)[O-])C(=O)[O-])C(=O)[O-])C(=O)[O-])cc2)co1; InChIKey RGBIJPWAWLXPOC-NBAFEDJBSA-I

KEGG C01001; MetaCyc CPD-17231

Formed in:
- Methanofuran + 5-Formyl-H4MPT => H+ + Formylmethanofuran + H4MPT (rxn02431, EC 2.3.1.101)
Consumed in:
- H2O + Formylmethanofuran + A <=> CO2 + Methanofuran + AH2 (rxn06294, EC 1.2.99.5)
- H2O + Formylmethanofuran => Formate + Methanofuran (rxn07849, EC 1.2.99.5)
- H2O + NAD + Formylmethanofuran => NADH + CO2 + Methanofuran (rxn11938, EC 1.2.99.5)